Organism: Homo sapiens

Regulation collected from pathway and interaction resources:
1. MYCN (N-myc proto-oncogene protein) induces transcription of [this gene product] [TransmiR; PMID 27167114]

Target: hsa-miR-887-5p
Identifier: MIMAT0026720